ModelSEED biochemistry: EC 2.3.1 (part 9 of 11)

1278 reactions.

rxn42024 | unnamed reaction | CoA => 4-Coumaroyl-CoA + Quinate | EC 2.3.1.133; MetaCyc RXN-2601; not balanced as written (MI:C:-16/H:-17/O:-8|CI:1)
rxn06704 | 3-beta-D-Galactosyl-1,2-diacylglycerol:mono-beta-D-galactosylglycerol acyltransferase | 2 MGDG <=> Galbeta1->3acyl1Gro + acyl1->6Galbeta1->3acyl2Gro | EC 2.3.1.134; KEGG R04474; also called 3-beta-D-Galactosyl-1,2-diacylglycerol:mono-beta-D-; galactosylglycerol acyltransferase
rxn19745 | galactolipid:galactolipid acyltransferase | 2 D-Galactosyl-12-diacyl-glycerols <=> ACYL1-6GALBETA1-3ACYL2GRO + MONO-BETA-D-GALACTOSYLACYLGLYCEROL | EC 2.3.1.134; MetaCyc GALACTOLIPID-O-ACYLTRANSFERASE-RXN; also called galactolipid O-acyltransferase; mono-beta-D-galactosyldiacylglycerol:mono-beta-D-galactosyldiacylglycerol acyltransferase
rxn06717 | Phosphatidylcholine:retinol-(cellular-retinol-binding-protein) O-acyltransferase | Lecithin + Retinol-(cellular-retinol-binding-protein) <=> 3-Lysolecithin + Retinyl-ester-(cellular-retinol-binding-protein) | EC 2.3.1.135; KEGG R04514; also called O-acyltransferase; Phosphatidylcholine:retinol-(cellular-retinol-binding-protein)
rxn11897 | phosphatidylcholine:retinol O-acyltransferase | Retinol + Lecithin <=> 3-Lysolecithin + Retinyl ester | EC 2.3.1.135; KEGG R08387
rxn11899 | phosphatidylcholine:retinol O-acyltransferase | 11-cis-Retinol + Palmitoylphosphatidylcholine <=> 11-cis-Retinyl palmitate + 3-Lysolecithin | EC 2.3.1.135; KEGG R08389
rxn17456 | retinyl ester synthase | Lecithin + CRPB-all-trans-Retinol <=> 2-Acylglycero-Phosphocholines + All-trans-Retinyl-Esters + Cellular-Retinol-Binding-Proteins | EC 2.3.1.135; MetaCyc 2.3.1.135-RXN; also called LRAT; lecithin retinol acyl transferase; lecithin-retinol acyltransferase; lecithin:retinol acyltransferase; not balanced as written (CPDFORMERROR)
rxn23004 | RXN-12563.c | Lecithin + CRPB-11-Cis-Retinol <=> 11-Cis-Retinyl-Esters + 2-Acylglycero-Phosphocholines + Cellular-Retinol-Binding-Proteins | EC 2.3.1.135; MetaCyc RXN-12563; not balanced as written (CPDFORMERROR)
rxn06707 | Acetyl-CoA:polysialic-acid O-acetyltransferase | Acetyl-CoA + alpha-2,8-Linked polymer of sialic acid <=> CoA + Polysialic acid acetylated at O-7 | EC 2.3.1.136; KEGG R04484; not balanced as written (MI:C:1/H:1/R:-1|CI:-1)
rxn07216 | acetyl-CoA:polysialic-acid O-acetyltransferase | Acetyl-CoA + alpha-2,8-Linked polymer of sialic acid <=> CoA + Polysialic acid acetylated at O-9 | EC 2.3.1.136; KEGG R07249; not balanced as written (MI:C:1/H:1/R:-1|CI:-1)
rxn20604 | polysialic-acid O-acetyltransferase | Acetyl-CoA + CPD-10464 <=> CoA + CPD-10465 | EC 2.3.1.136; MetaCyc POLYSIALIC-ACID-O-ACETYLTRANSFERASE-RXN; also called LRAT; acetyl-CoA:polysialic-acid O-acetyltransferase; lecithin retinol acyl transferase; lecithin-retinol acyltransferase
rxn42495 | unnamed reaction | Acetyl-CoA + CPD-10464 <=> CoA + O9-acetyl-polysialic-acid | EC 2.3.1.136; MetaCyc RXN-15208
rxn02681 | Octanoyl-CoA:L-carnitine O-octanoyltransferase | Carnitine + Octanoyl-CoA <=> CoA + L-Octanoylcarnitine | EC 2.3.1.137; dG'0 -0.7 +/- 0.4 kcal/mol (eQuilibrator); KEGG R03779; MetaCyc CARNITINE-O-OCTANOYLTRANSFERASE-RXN; Rhea 17177, 17178, 17179, 17180; also called carnitine O-octanoyltransferase; carnitine medium-chain acyltransferase; easily solubilized carnitine palmitoyltransferase; medium-chain/long-chain carnitine acyltransferase
rxn44056 | unnamed reaction | Carnitine + Hexanoyl-CoA <=> CoA + O-hexanoyl-L-carnitine | EC 2.3.1.137; dG'0 -0.7 +/- 0.4 kcal/mol (eQuilibrator); MetaCyc RXN-18369; Rhea 44972, 44973, 44974, 44975
rxn01428 | Caffeoyl-CoA:putrescine N-(3,4-dihydroxycinnamoyl)transferase | Putrescine + Caffeoyl-CoA <=> CoA + H+ + N-Caffeoylputrescine | EC 2.3.1.138; dG'0 -7.5 +/- 0.5 kcal/mol (eQuilibrator); KEGG R01944; MetaCyc 2.3.1.138-RXN; Rhea 12436, 12437, 12438, 12439; also called PHT; caffeoyl-CoA putrescine N-caffeoyl transferase; hydroxycinnamoyl-CoA:putrescine hydroxycinnamoyltransferase; putrescine N-hydroxycinnamoyltransferase
rxn01708 | Palmitoyl-CoA:ecdysone O-palmitoyltransferase | Palmitoyl-CoA + Ecdysone <=> CoA + Ecdysone palmitate | EC 2.3.1.139; dG'0 0.9 +/- 0.6 kcal/mol (eQuilibrator); KEGG R02375; MetaCyc ECDYSONE-O-ACYLTRANSFERASE-RXN; Rhea 15217, 15218, 15219, 15220; also called acyl-CoA:ecdysone acyltransferase; ecdysone O-acyltransferase; fatty acyl-CoA:ecdysone acyltransferase; palmitoyl-CoA:ecdysone palmitoyltransferase
rxn02420 | Caffeoyl-CoA:3-(3,4-dihydroxyphenyl)lactate 2'-O-caffeoyltransferase | Caffeoyl-CoA + 3-(3,4-Dihydroxyphenyl)lactate <=> CoA + Rosmarinate | EC 2.3.1.140; dG'0 -1.5 +/- 0.6 kcal/mol (eQuilibrator); KEGG R03374; MetaCyc ROSMARINATE-SYNTHASE-RXN; also called 4-coumaroyl-CoA:4-hydroxyphenyllactic acid 4-coumaroyl transferase; caffeoyl-CoA:3-(3,4-dihydroxyphenyl)lactate 2'-O-caffeoyl-transferase; caffeoyl-coenzyme A:3,4-dihydroxyphenyllactic acid caffeoyltransferase; rosmarinate synthase
rxn24342 | RXN-7633.c | Caffeoyl-CoA + R(+)-3,4-dihydroxyphenyllactate <=> CoA + Rosmarinate | EC 2.3.1.140; dG'0 -1.5 +/- 0.6 kcal/mol (eQuilibrator); MetaCyc RXN-7633; Rhea 22344, 22345, 22346, 22347; also called Caffeoyl-CoA:3-(3,4-dihydroxyphenyl)lactate 2'-O-caffeoyltransferase
rxn31939 | Caffeoyl-CoA:3-(3,4-dihydroxyphenyl)lactate 2'-O-caffeoyltransferase | Caffeoyl-CoA + R(+)-3,4-dihydroxyphenyllactate <=> CoA + Rosmarinate | EC 2.3.1.140; dG'0 -1.5 +/- 0.6 kcal/mol (eQuilibrator); MetaCyc RXN-7633; Rhea 22344, 22345, 22346, 22347; obsolete duplicate of rxn24342
rxn06703 | Acyl-[acyl-carrier protein]:D-galactosylacylglycerol O-acyltransferase | Galbeta1->3acyl1Gro + Acyl-[acyl-carrier protein] <=> ACP + MGDG | EC 2.3.1.141; KEGG R04473; also called Acyl-[acyl-carrier protein]:D-galactosylacylglycerol; O-acyltransferase; not balanced as written (MI:C:9/H:17/N:2/O:7/P:1|CI:-2)
rxn17457 | acyl-acyl-carrier protein: lysomonogalactosyldiacylglycerol acyltransferase | Acyl-[acyl-carrier protein] + SN-3-D-GALACTOSYL-SN-2-ACYLGLYCEROL <=> ACP + D-Galactosyl-12-diacyl-glycerols | EC 2.3.1.141; MetaCyc 2.3.1.141-RXN; also called acyl-ACP:lyso-MGDG acyltransferase; acyl-[acyl-carrier protein]:D-galactosylacylglycerol O-acyltransferase; acyl-[acyl-carrier-protein]:D-galactosylacylglycerol O-acyltransferase; galactosylacylglycerol O-acyltransferase; not balanced as written (MI:C:9/H:17/N:2/O:7/P:1|CI:-2)
rxn02824 | Fatty-acyl-CoA:mucus-glycoprotein fatty-acyltransferase | Palmitoyl-CoA + Mucus glycoprotein <=> CoA + O-Palmitoylglycoprotein | EC 2.3.1.142; KEGG R04021; MetaCyc GLYCOPROTEIN-O-FATTY-ACYLTRANSFERASE-RXN; also called glycoprotein O-fatty-acyltransferase; protein acyltransferase; not balanced as written (MI:C:-25/H:-41/N:-4/O:-16/R:2|CI:1)
rxn42036 | unnamed reaction | Palmitoyl-CoA + Myosin light chain <=> CoA + O-Palmitoylglycoprotein | EC 2.3.1.142; MetaCyc GLYCOPROTEIN-O-FATTY-ACYLTRANSFERASE-RXN; not balanced as written (MI:C:2/H:5/R:1|CI:3)
rxn03101 | 1-O-Galloyl-beta-D-glucose:1,2,3,6-tetrakis-O-galloyl-beta-D-glucose 4-O-galloyltransferase | beta-Glucogallin + 1,2,3,6-Tetrakis-O-galloyl-beta-D-glucose => D-Glucose + H+ + Pentagalloyl-beta-D-glucose | EC 2.3.1.143; KEGG R04498; MetaCyc 2.3.1.143-RXN; Rhea 19109, 19110, 19111, 19112; also called 1-O-Galloyl-beta-D-glucose:1,2,3,6-tetrakis-O-galloyl-beta-D-glucose; 4-O-galloyltransferase
rxn15471 | 1-O-Galloyl-beta-D-glucose:1,2,3,6-tetrakis-O-galloyl-beta-D-glucose 4-O-galloyltransferase | beta-Glucogallin + 1,2,3,6-Tetrakis-O-galloyl-beta-D-glucose => H+ + beta-D-Glucose + Pentagalloyl-beta-D-glucose | EC 2.3.1.143; KEGG R04498; MetaCyc 2.3.1.143-RXN; also called beta-glucogallin-tetragalloylglucose 4-galloyltransferase; beta-glucogallin-tetrakisgalloylglucose O-galloyltransferase; beta-glucogallin:1,2,3,6-tetra-O-galloyl-beta-D-glucose 4-O-galloyltransferase; beta-glucogallin:1,2,3,6-tetra-O-galloylglucose 4-O-galloyltransferase
rxn15472 | 1-O-Galloyl-beta-D-glucose:1,2,3,6-tetrakis-O-galloyl-beta-D-glucose 4-O-galloyltransferase | beta-Glucogallin + 1,2,3,6-Tetrakis-O-galloyl-beta-D-glucose => H+ + Pentagalloyl-beta-D-glucose + alpha-D-Glucose | EC 2.3.1.143; KEGG R04498
rxn01774 | Benzoyl-CoA:anthranilate N-benzoyltransferase | Anthranilate + Benzoyl-CoA <=> CoA + N-Benzoylanthranilate | EC 2.3.1.144; KEGG R02453; MetaCyc ANTHRANILATE-N-BENZOYLTRANSFERASE-RXN; Rhea 21600, 21601, 21602, 21603; also called anthranilate N-benzoyltransferase
rxn02805 | (E,E)-Piperoyl-CoA:piperidine N-piperoyltransferase | Piperidine + (E,E)-Piperoyl-CoA <=> CoA + H+ + Piperine | EC 2.3.1.145; KEGG R03994; MetaCyc PIPERIDINE-N-PIPEROYLTRANSFERASE-RXN; Rhea 14561, 14562, 14563, 14564; also called piperidine N-piperoyltransferase; piperidine piperoyltransferase; piperoyl-CoA:piperidine N-piperoyltransferase
rxn46883 | unnamed reaction | Piperidine + (E,E)-Piperoyl-CoA => CoA + H+ | EC 2.3.1.145; MetaCyc PIPERIDINE-N-PIPEROYLTRANSFERASE-RXN; not balanced as written (MI:C:-17/H:-19/N:-1/O:-3)
rxn01814 | Malonyl-CoA:cinnamoyl-CoA malonyltransferase (cyclizing) | 3 H+ + 3 Malonyl-CoA + Cinnamoyl-CoA => 4 CoA + 4 CO2 + Pinosylvin | EC 2.3.1.146; KEGG R02505; MetaCyc PINOSYLVIN-SYNTHASE-RXN; Rhea 12552, 12553, 12554, 12555; also called pine stilbene synthase; pinosylvin synthase; stilbene synthase
rxn03230 | 1-Organyl-2-arachidonyl-sn-glycero-3-phosphocholine:1-organyl-2-lyso-sn-glycero-3-phosphoethanolamine arachidonoyltransferase (CoA-independent) | 1-Alkyl-2-arachidonyl-sn-glycero-3-phosphocholine + 1-Radyl-2-lyso-sn-glycero-3-phosphoethanolamine <=> 1-Alkyl-sn-glycero-3-phosphocholine + 1-Alkyl-2-arachidonyl-sn-glycero-3-phosphoethanolamine | EC 2.3.1.147; KEGG R04720; also called (CoA-independent); 1-Organyl-2-arachidonyl-sn-glycero-3-phosphocholine:1-organyl-2-; lyso-sn-glycero-3-phosphoethanolamine arachidonoyltransferase
rxn17458 | 1-organyl-2-arachidonoyl-sn-glycero-3-phosphocholine:1-organyl-2-lyso-sn-glycero-3-phosphoethanolamine arachidonoyltransferase (CoA-independent) | 1-Alkyl-2-arachidonyl-sn-glycero-3-phosphocholine + 1-Alkyl-sn-glycero-3-phosphoethanolamine <=> 1-Alkyl-2-arachidonyl-sn-glycero-3-phosphoethanolamine + 1-Alkyl-sn-glycero-3-phosphocholines | EC 2.3.1.147; MetaCyc 2.3.1.147-RXN; also called glycerophospholipid arachidonoyl-transferase (CoA-independent); not balanced as written (MI:C:1/H:2)
rxn06772 | 1-Organyl-2-acyl-sn-glycero-3-phosphocholine:1-organyl-2-lyso-sn-glycero-3-phosphoethanolamine acyltransferase (CoA-dependent) | 1-Radyl-2-lyso-sn-glycero-3-phosphoethanolamine + 1-Radyl-2-acyl-sn-glycero-3-phosphocholine <=> 1-Alkyl-sn-glycero-3-phosphocholine + 1-Alkyl-2-acylglycerophosphoethanolamine | EC 2.3.1.148; KEGG R04721; also called 1-Organyl-2-acyl-sn-glycero-3-phosphocholine:1-organyl-2-lyso-sn-; glycero-3-phosphoethanolamine acyltransferase (CoA-dependent)
rxn17459 | glycerophospholipid acyltransferase (CoA-dependent) | 1-Alkyl-sn-glycero-3-phosphoethanolamine + Organyl-acyl-glycero-phosphocholines <=> 1-Alkyl-sn-glycero-3-phosphocholines + Alkyl-acyl-gly-P-EtOH-amines | EC 2.3.1.148; MetaCyc 2.3.1.148-RXN; also called 1-organyl-2-acyl-sn-glycero-3-phosphocholine:1-organyl-2-lyso-sn-glycero-3-phosphoethanolamine acyltransferase (CoA-dependent); not balanced as written (MI:C:1/H:2)
rxn06773 | 1-Alkyl-2-acyl-sn-glycero-3-phosphocholine:1-organyl-2-lyso-sn-glycero-3-phospholipid acetyltransferase | 2-Acetyl-1-alkyl-sn-glycero-3-phosphocholine + 1-Radyl-2-acyl-sn-glycero-3-phospholipid <=> 1-Alkyl-sn-glycero-3-phosphocholine + 1-Radyl-2-acetyl-sn-glycero-3-phospholipid | EC 2.3.1.149; KEGG R04722; also called 1-Alkyl-2-acyl-sn-glycero-3-phosphocholine:1-organyl-2-lyso-sn-; glycero-3-phospholipid acetyltransferase
rxn17460 | 1-alkyl-2-acyl-sn-glycero-3-phosphocholine:1-organyl-2-lyso-sn-glycero-3-phospholipid acetyltransferase | 1-RADYL-2-ACYL-SN-GLYCERO-3-PHOSPHOLIPID + Alkyl-acetyl-glycero-phosphocholines <=> 1-Radyl-2-acetyl-sn-glycero-3-phospholipid + 1-Alkyl-sn-glycero-3-phosphocholines | EC 2.3.1.149; MetaCyc 2.3.1.149-RXN; also called PAF acetyltransferase; platelet-activating factor acetyltransferase
rxn03231 | Acetyl-CoA:salutaridinol 7-O-acetyltransferase | Acetyl-CoA + Salutaridinol <=> CoA + Salutaridinol acetate | EC 2.3.1.150; KEGG R04723; MetaCyc 2.3.1.150-RXN; Rhea 22856, 22857, 22858, 22859; also called salutaridinol 7-O-acetyltransferase
rxn46022 | unnamed reaction | Acetyl-CoA + Salutaridinol <=> CoA | EC 2.3.1.150; MetaCyc 2.3.1.150-RXN; not balanced as written (MI:C:-21/H:-26/N:-1/O:-5|CI:-1)
rxn01770 | Malonyl-CoA:3-hydroxybenzoyl-CoA malonyltransferase | 3 H+ + 3 Malonyl-CoA + Benzoyl-CoA => 4 CoA + 3 CO2 + 2,4,6-Trihydroxybenzophenone | EC 2.3.1.151, 2.3.1.220; KEGG R02447; MetaCyc RXN-7481; Rhea 35143, 35144, 35145, 35146; also called malonyl-CoA:benzoyl-CoA malonyltransferase (2,4,6-trihydroxybenzophenone-forming)
rxn03223 | Malonyl-CoA:3-hydroxybenzoyl-CoA malonyltransferase | 3 H+ + 3 Malonyl-CoA + 3-Hydroxybenzoyl-CoA => 4 CoA + 3 CO2 + 2,3',4,6-Tetrahydroxybenzophenone | EC 2.3.1.151; KEGG R04709; MetaCyc 2.3.1.151-RXN; Rhea 19305, 19306, 19307, 19308; also called benzophenone synthase
rxn33059 | Malonyl-CoA:3-hydroxybenzoyl-CoA malonyltransferase | 3 H+ + 3 Malonyl-CoA + Benzoyl-CoA => 4 CoA + 3 CO2 + 2,4,6-Trihydroxybenzophenone | EC 2.3.1.151, 2.3.1.220; KEGG R02447; MetaCyc RXN-7481; Rhea 35143, 35144, 35145, 35146; also called malonyl-CoA:benzoyl-CoA malonyltransferase (2,4,6-trihydroxybenzophenone-forming); obsolete duplicate of rxn01770, rxn33060, rxn33064, rxn33065
rxn33060 | Malonyl-CoA:3-hydroxybenzoyl-CoA malonyltransferase | 3 H+ + 3 Malonyl-CoA + Benzoyl-CoA => 4 CoA + 3 CO2 + 2,4,6-Trihydroxybenzophenone | EC 2.3.1.151, 2.3.1.220; KEGG R02447; MetaCyc RXN-7481; Rhea 35143, 35144, 35145, 35146; also called malonyl-CoA:benzoyl-CoA malonyltransferase (2,4,6-trihydroxybenzophenone-forming); obsolete duplicate of rxn01770, rxn33059, rxn33064, rxn33065
rxn33064 | Malonyl-CoA:3-hydroxybenzoyl-CoA malonyltransferase | 3 H+ + 3 Malonyl-CoA + Benzoyl-CoA => 4 CoA + 3 CO2 + 2,4,6-Trihydroxybenzophenone | EC 2.3.1.151, 2.3.1.220; KEGG R02447; MetaCyc RXN-7481; Rhea 35143, 35144, 35145, 35146; also called malonyl-CoA:benzoyl-CoA malonyltransferase (2,4,6-trihydroxybenzophenone-forming); obsolete duplicate of rxn01770, rxn33059, rxn33060, rxn33065
rxn33065 | Malonyl-CoA:3-hydroxybenzoyl-CoA malonyltransferase | 3 H+ + 3 Malonyl-CoA + Benzoyl-CoA => 4 CoA + 3 CO2 + 2,4,6-Trihydroxybenzophenone | EC 2.3.1.151, 2.3.1.220; KEGG R02447; MetaCyc RXN-7481; Rhea 35143, 35144, 35145, 35146; also called malonyl-CoA:benzoyl-CoA malonyltransferase (2,4,6-trihydroxybenzophenone-forming); obsolete duplicate of rxn01770, rxn33059, rxn33060, rxn33064
rxn06683 | 1-O-trans-Cinnamoyl-beta-D-glucopyranose:alcohol O-cinnamoyltransferase | Methanol + trans-Cinnamoyl beta-D-glucoside <=> D-Glucose + Methyl cinnamate | EC 2.3.1.152; KEGG R04409
rxn06684 | 1-O-trans-Cinnamoyl-beta-D-glucopyranose:alcohol O-cinnamoyltransferase | Ethanol + trans-Cinnamoyl beta-D-glucoside <=> D-Glucose + Ethyl cinnamate | EC 2.3.1.152; dG'0 -1.9 +/- 0.6 kcal/mol (eQuilibrator); KEGG R04410
rxn06685 | 1-O-trans-Cinnamoyl-beta-D-glucopyranose:alcohol | trans-Cinnamoyl beta-D-glucoside + ROH <=> D-Glucose + Alkyl cinnamate | EC 2.3.1.152; also called O-cinnamoyltransferase
rxn06843 | 1-O-trans-Cinnamoyl-beta-D-glucopyranose:alcohol O-cinnamoyltransferase | trans-Cinnamoyl beta-D-glucoside + Optal <=> D-Glucose + Propyl cinnamate | EC 2.3.1.152; KEGG R05061
rxn11604 | 1-O-trans-Cinnamoyl-beta-D-glucopyranose:alcohol O-cinnamoyltransferase | Alcohol + trans-Cinnamoyl beta-D-glucoside <=> D-Glucose + Alkyl cinnamate | EC 2.3.1.152; KEGG R04411
rxn15460 | 1-O-trans-Cinnamoyl-beta-D-glucopyranose:alcohol O-cinnamoyltransferase | Methanol + trans-Cinnamoyl beta-D-glucoside <=> beta-D-Glucose + Methyl cinnamate | EC 2.3.1.152; KEGG R04409
rxn15461 | 1-O-trans-Cinnamoyl-beta-D-glucopyranose:alcohol O-cinnamoyltransferase | Methanol + trans-Cinnamoyl beta-D-glucoside <=> Methyl cinnamate + alpha-D-Glucose | EC 2.3.1.152; KEGG R04409
rxn15462 | 1-O-trans-Cinnamoyl-beta-D-glucopyranose:alcohol O-cinnamoyltransferase | Ethanol + trans-Cinnamoyl beta-D-glucoside <=> beta-D-Glucose + Ethyl cinnamate | EC 2.3.1.152; dG'0 -1.7 +/- 0.5 kcal/mol (eQuilibrator); KEGG R04410
rxn15463 | 1-O-trans-Cinnamoyl-beta-D-glucopyranose:alcohol O-cinnamoyltransferase | Ethanol + trans-Cinnamoyl beta-D-glucoside <=> Ethyl cinnamate + alpha-D-Glucose | EC 2.3.1.152; dG'0 -1.7 +/- 0.5 kcal/mol (eQuilibrator); KEGG R04410
rxn15464 | 1-O-trans-Cinnamoyl-beta-D-glucopyranose:alcohol O-cinnamoyltransferase | Alcohol + trans-Cinnamoyl beta-D-glucoside <=> beta-D-Glucose + Alkyl cinnamate | EC 2.3.1.152; KEGG R04411
rxn15465 | 1-O-trans-Cinnamoyl-beta-D-glucopyranose:alcohol O-cinnamoyltransferase | Alcohol + trans-Cinnamoyl beta-D-glucoside <=> Alkyl cinnamate + alpha-D-Glucose | EC 2.3.1.152; KEGG R04411
rxn15508 | 1-O-trans-Cinnamoyl-beta-D-glucopyranose:alcohol O-cinnamoyltransferase | trans-Cinnamoyl beta-D-glucoside + Optal <=> beta-D-Glucose + Propyl cinnamate | EC 2.3.1.152; KEGG R05061
rxn15509 | 1-O-trans-Cinnamoyl-beta-D-glucopyranose:alcohol O-cinnamoyltransferase | trans-Cinnamoyl beta-D-glucoside + Optal <=> Propyl cinnamate + alpha-D-Glucose | EC 2.3.1.152; KEGG R05061
rxn17461 | alcohol O-cinnamoyltransferase | trans-Cinnamoyl beta-D-glucoside + Alcohols <=> beta-D-Glucose + Alkyl cinnamate | EC 2.3.1.152; MetaCyc 2.3.1.152-RXN; also called 1-O-trans-cinnamoyl-beta-D-glucopyranose:alcohol O-cinnamoyltransferase
rxn46044 | unnamed reaction | trans-Cinnamoyl beta-D-glucoside + Alcohols <=> D-Glucose + Alkyl cinnamate | EC 2.3.1.152; MetaCyc 2.3.1.152-RXN
rxn06868 | Hydroxycinnamoyl-CoA:anthocyanidin 3,5-diglucoside 5-O-glucoside-6'''-O-hydroxycinnamoyltransferase | Anthocyanidin-3,5-diglucoside + Hydroxycinnamoyl-CoA <=> CoA + Anthocyanidin 3-glucoside-5-hydroxycinnamoylglucoside | EC 2.3.1.153; KEGG R05163; MetaCyc RXN-7945; also called 5-O-glucoside-6'''-O-hydroxycinnamoyltransferase; Hydroxycinnamoyl-CoA:anthocyanidin 3,5-diglucoside; anthocyanin 5-aromatic acyltransferase; not balanced as written (MI:H:-7/O:-2/R:6|CI:1)
rxn07670 | hydroxycinnamoyl-CoA:anthocyanidin 3,5-diglucoside 5-O-glucoside-6'''-O-hydroxycinnamoyltransferase | 4-Coumaroyl-CoA + Pelargonin <=> CoA + Pelargonidin 3-O-beta-D-glucoside 5-O-(6-coumaroyl-beta-D-glucoside) | EC 2.3.1.153; KEGG R07880; also called 5-O-glucoside-6'''-O-hydroxycinnamoyltransferase; hydroxycinnamoyl-CoA:anthocyanidin 3,5-diglucoside
rxn07672 | hydroxycinnamoyl-CoA:anthocyanidin 3,5-diglucoside 5-O-glucoside-6'''-O-hydroxycinnamoyltransferase | 4-Coumaroyl-CoA + Cyanin <=> CoA + Cyanidin 3-O-beta-D-glucoside 5-O-(6-coumaroyl-beta-D-glucoside) | EC 2.3.1.153; dG'0 -1.3 +/- 0.6 kcal/mol (eQuilibrator); KEGG R07882; also called 5-O-glucoside-6'''-O-hydroxycinnamoyltransferase; hydroxycinnamoyl-CoA:anthocyanidin 3,5-diglucoside
rxn07673 | hydroxycinnamoyl-CoA:anthocyanidin 3,5-diglucoside 5-O-glucoside-6'''-O-hydroxycinnamoyltransferase | 4-Coumaroyl-CoA + Delphin <=> CoA + Delphinidin 3-O-beta-D-glucoside 5-O-(6-coumaroyl-beta-D-glucoside) | EC 2.3.1.153; dG'0 -1.3 +/- 0.6 kcal/mol (eQuilibrator); KEGG R07883; also called 5-O-glucoside-6'''-O-hydroxycinnamoyltransferase; hydroxycinnamoyl-CoA:anthocyanidin 3,5-diglucoside
rxn07720 | hydroxycinnamoyl-CoA:anthocyanidin 3,5-diglucoside 5-O-glucoside-6'''-O-hydroxycinnamoyltransferase | Caffeoyl-CoA + Pelargonin <=> CoA + Pelargonidin 3-glucoside 5-caffeoylglucoside | EC 2.3.1.153; KEGG R07930; also called 5-O-glucoside-6'''-O-hydroxycinnamoyltransferase; hydroxycinnamoyl-CoA:anthocyanidin 3,5-diglucoside
rxn07721 | hydroxycinnamoyl-CoA:anthocyanidin 3,5-diglucoside 5-O-glucoside-6'''-O-hydroxycinnamoyltransferase | Caffeoyl-CoA + Cyanin <=> CoA + Cyanidin 3-glucoside 5-caffeoylglucoside | EC 2.3.1.153; dG'0 -2.5 +/- 0.6 kcal/mol (eQuilibrator); KEGG R07931; also called 5-O-glucoside-6'''-O-hydroxycinnamoyltransferase; hydroxycinnamoyl-CoA:anthocyanidin 3,5-diglucoside
rxn07734 | hydroxycinnamoyl-CoA:anthocyanidin 3,5-diglucoside 5-O-glucoside-6'''-O-hydroxycinnamoyltransferase | Caffeoyl-CoA + Delphin <=> CoA + Delphinidin 3-glucoside 5-caffoyl-glucoside | EC 2.3.1.153; dG'0 -2.5 +/- 0.6 kcal/mol (eQuilibrator); KEGG R07944; also called 5-O-glucoside-6'''-O-hydroxycinnamoyltransferase; hydroxycinnamoyl-CoA:anthocyanidin 3,5-diglucoside
rxn24475 | RXN-7842.c | Caffeoyl-CoA + pelargonidin-3,5-diglucoside <=> CoA + pelargonidin-3,5-diglucoside-5-O-caffeoylglucoside | EC 2.3.1.153; MetaCyc RXN-7842
rxn24476 | RXN-7843.c | 4-Coumaroyl-CoA + pelargonidin-3,5-diglucoside <=> CoA + pelargonidin-3,5-diglucoside-5-O-p-coumaroylglucoside | EC 2.3.1.153; MetaCyc RXN-7843
rxn24710 | RXN-8233.c | Caffeoyl-CoA + Delphin <=> CoA + delphinidin 3-O-glucosyl-5-O-caffeoylglucoside | EC 2.3.1.153; dG'0 -2.5 +/- 0.6 kcal/mol (eQuilibrator); MetaCyc RXN-8233
rxn03636 | 4,8,12-Trimethyltridecanoyl-CoA:propanoyl-CoA C2-4,8,12-trimethyltridecanoyltransferase | Propionyl-CoA + 4,8,12-Trimethyltridecanoyl-CoA <=> CoA + 3-Oxopristanoyl-CoA | EC 2.3.1.154, 2.3.1.176; KEGG R05330; MetaCyc 2.3.1.154-RXN; Rhea 10408, 10409, 10410, 10411; also called 3-oxoacyl coenzyme A thiolase; 3-oxopristanoyl-CoA hydrolase; 3-oxopristanoyl-CoA thiolase; 4,8,12-Trimethyltridecanoyl-CoA:propanoyl-CoA
rxn02804 | myristoyl-CoA:acetylCoA C-myristoyltransferase | Acetyl-CoA + Myristoyl-CoA <=> CoA + 3-Oxopalmitoyl-CoA | EC 2.3.1.155, 2.3.1.16; dG'0 7.4 +/- 0.4 kcal/mol (eQuilibrator); KEGG R03991; MetaCyc 2.3.1.155-RXN, RXN-16560; BiGG ACACT7p, ACACT7r, KAT7; Rhea 18161, 18162, 18163, 18164; also called 3-ketoacyl-CoA thiolase; 3-oxopalmitoyl-CoA hydrolase; 3-oxopalmitoyl-CoA-CoA acetyltransferase; 3oxoacyl-coa thiolase (c16:0)
rxn19967 | myristoyl-CoA:acetylCoA C-myristoyltransferase | Acetyl-CoA + Myristoyl-CoA <=> CoA + 3-Oxopalmitoyl-CoA | EC 2.3.1.155, 2.3.1.16; dG'0 7.4 +/- 0.4 kcal/mol (eQuilibrator); KEGG R03991; MetaCyc 2.3.1.155-RXN, RXN-16560; BiGG ACACT7p, ACACT7r, KAT7; Rhea 18161, 18162, 18163, 18164; also called 3-ketoacyl-CoA thiolase; 3-oxopalmitoyl-CoA hydrolase; 3-oxopalmitoyl-CoA-CoA acetyltransferase; 3oxoacyl-coa thiolase (c16:0); obsolete duplicate of rxn02804, rxn19979
rxn19979 | acetyl-CoA acyltransferase (tetradecanoyl-CoA), peroxisomal | CoA + 3-Oxopalmitoyl-CoA <=> Acetyl-CoA + Myristoyl-CoA | EC 2.3.1.155, 2.3.1.16; dG'0 -7.4 +/- 0.4 kcal/mol (eQuilibrator); KEGG R03991; MetaCyc 2.3.1.155-RXN, RXN-16560; BiGG ACACT7p, ACACT7r, KAT7; Rhea 18161, 18162, 18163, 18164; also called 3-ketoacyl-CoA thiolase; 3-oxopalmitoyl-CoA hydrolase; 3-oxopalmitoyl-CoA-CoA acetyltransferase; 3oxoacyl-coa thiolase (c16:0); obsolete duplicate of rxn02804, rxn19967
rxn03637 | Isovaleryl-CoA:malonyl-CoA acyltransferase | 3 H+ + 3 Malonyl-CoA + Isovaleryl-CoA => 4 CoA + 3 CO2 + 3-Methyl-1-(2,4,6-trihydroxyphenyl)butan-1-one | EC 2.3.1.156; KEGG R05331; MetaCyc 2.3.1.156-RXN; Rhea 23572, 23573, 23574, 23575; also called 3-methyl-1-(trihydroxyphenyl)butan-1-one synthase; phloroisovalerophenone synthase; valerophenone synthase
rxn24454 | RXN-7805.c | 3 H+ + 3 Malonyl-CoA + Isobutyryl-CoA => 4 CoA + 3 CO2 + Phlorisobutyrophenone | EC 2.3.1.156; MetaCyc RXN-7805; Rhea 67000, 67001, 67002, 67003
rxn03638 | Acetyl-CoA:D-glucosamine-1-phosphate N-acetyltransferase | Acetyl-CoA + D-Glucosamine1-phosphate <=> CoA + H+ + N-Acetyl-D-glucosamine1-phosphate | EC 2.3.1.157; KEGG R05332; MetaCyc 2.3.1.157-RXN; BiGG G1PACT, G1PACTr; also called acetyl-CoA:alpha-D-glucosamine-1-phosphate N-acetyltransferase; acetyltransferase; glucosamine-1-phosphate N-acetyltransferase; glucosamine-1-phosphateN-acetyltransferase
rxn30020 | glucosamine-1-phosphate N-acetyltransferase | Acetyl-CoA + D-Glucosamine1-phosphate <=> CoA + H+ + N-Acetyl-D-glucosamine1-phosphate | EC 2.3.1.157; KEGG R05332; MetaCyc 2.3.1.157-RXN; BiGG G1PACT, G1PACTr; also called Acetyl-CoA:D-glucosamine-1-phosphate N-acetyltransferase; acetyl-CoA:alpha-D-glucosamine-1-phosphate N-acetyltransferase; acetyltransferase; glucosamine-1-phosphateN-acetyltransferase; obsolete duplicate of rxn03638
rxn33581 | Acetyl-CoA:D-glucosamine-1-phosphate N-acetyltransferase | Acetyl-CoA + D-Glucosamine1-phosphate <=> CoA + H+ + N-Acetyl-alpha-D-glucosamine 1-phosphate | EC 2.3.1.157; KEGG R05332; MetaCyc 2.3.1.157-RXN; Rhea 13725, 13726, 13727, 13728
rxn33583 | Acetyl-CoA:D-glucosamine-1-phosphate N-acetyltransferase | Acetyl-CoA + D-Glucosamine1-phosphate <=> CoA + H+ + N-Acetyl-alpha-D-glucosamine 1-phosphate | EC 2.3.1.157; KEGG R05332; MetaCyc 2.3.1.157-RXN; Rhea 13725, 13726, 13727, 13728; obsolete duplicate of rxn33581
rxn06901 | Phospholipid:1,2-diacyl-sn-glycerol O-acyltransferase | 1,2-Diacyl-sn-glycerol + Phospholipid <=> Triglyceride + Lysophospholipid | EC 2.3.1.158; KEGG R05333
rxn17462 | PDAT | 1,2-Diacyl-sn-glycerol + Phospholipids <=> Lysophospholipids + Triacylglycerols | EC 2.3.1.158; MetaCyc 2.3.1.158-RXN; also called phospholipid:1,2-diacyl-sn-glycerol O-acyltransferase; phospholipid:diacylglycerol acyltransferase
rxn23718 | RXN-1641.c | 1,2-Diacyl-sn-glycerol + Lecithin <=> 2-Lysophosphatidylcholines + Triacylglycerols | EC 2.3.1.158; MetaCyc RXN-1641
rxn23719 | RXN-1641.v | 1,2-Diacyl-sn-glycerol + Lecithin <=> 2-Lysophosphatidylcholines + Triacylglycerols | EC 2.3.1.158; MetaCyc RXN-1641; obsolete duplicate of rxn23718
rxn05016 | malonyl-CoA:N-methylanthraniloyl-CoA malonyltransferase (cyclizing) | 3 H+ + 3 Malonyl-CoA + N-Methylanthraniloyl-CoA => H2O + 4 CoA + 3 CO2 + 1,3-Dihydroxy-N-methylacridone | EC 2.3.1.159; KEGG R07250; Rhea 22224, 22225, 22226, 22227
rxn17463 | acridone synthase | 3 Malonyl-CoA + N-Methylanthraniloyl-CoA <=> 4 CoA + 3 CO2 + 1,3-Dihydroxy-N-methylacridone | EC 2.3.1.159; MetaCyc 2.3.1.159-RXN; also called malonyl-CoA:N-methylanthraniloyl-CoA malonyltransferase (cyclizing); not balanced as written (MI:H:1/O:-1|CI:3)
rxn04106 | acyl-CoA:16-epivellosimine O-acetyltransferase (cyclizing) | Acetyl-CoA + 16-Epivellosimine <=> CoA + Vinorine | EC 2.3.1.160; KEGG R05876; MetaCyc 2.3.1.160-RXN; also called vinorine synthase
rxn05017 | acyl-CoA:malonyl-CoA C-acyltransferase (decarboxylating, oxoacyl- | Dihydromonacolin L => 11 NADPH + S-Adenosyl-L-methionine + Acetyl-CoA + 10 H+ + 8 Malonyl-CoA | EC 2.3.1.161; also called and enoyl-reducing, thioester-hydrolysing); not balanced as written (MI:C:-442/H:-587/N:-146/O:-358/P:-60/S:-10|CI:77)
rxn07217 | acyl-CoA:malonyl-CoA C-acyltransferase (decarboxylating, oxoacyl- and enoyl-reducing, thioester-hydrolysing) | 11 NADPH + S-Adenosyl-L-methionine + Acetyl-CoA + 18 H+ + 8 Malonyl-CoA => 6 H2O + 11 NADP + 9 CoA + 8 CO2 + S-Adenosyl-homocysteine + Dihydromonacolin L | EC 2.3.1.161; KEGG R07251; MetaCyc 2.3.1.161-RXN; also called lovastatin nonaketide synthase
rxn48525 | unnamed reaction | 11 NADPH + S-Adenosyl-L-methionine + 19 H+ + 9 Malonyl-CoA + ACP <=> 6 H2O + 11 NADP + 9 CoA + 9 CO2 + S-Adenosyl-homocysteine + CPD-16923 | EC 2.3.1.161; MetaCyc 2.3.1.161-RXN; not balanced as written (MI:C:-11/H:-21/N:-2/O:-7/P:-1|CI:2)
rxn04180 | Acetyl-CoA:taxa-4(20),11-dien-5alpha-ol O-acetyltransferase | Acetyl-CoA + Taxa-4(20),11(12)-dien-5alpha-ol <=> CoA + Taxa-4(20),11(12)-dien-5alpha-yl acetate | EC 2.3.1.162; dG'0 1.7 +/- 0.6 kcal/mol (eQuilibrator); KEGG R06307; MetaCyc 2.3.1.162-RXN; Rhea 22028, 22029, 22030, 22031; also called acetyl coenzyme A:taxa-4(20),11(12)-dien-5alpha-ol O-acetyl transferase; taxadien-5alpha-ol O-acetyltransferase
rxn05018 | acetyl-CoA:taxan-10beta-ol O-acetyltransferase | Acetyl-CoA + 10-Desacetyltaxuyunnanin C <=> CoA + Taxuyunnanin C | EC 2.3.1.163; dG'0 1.7 +/- 0.6 kcal/mol (eQuilibrator); KEGG R07252; MetaCyc 2.3.1.163-RXN; Rhea 18837, 18838, 18839, 18840; also called 10-hydroxytaxane O-acetyltransferase; acetyl coenzyme A: 10-hydroxytaxane O-acetyltransferase
rxn03325 | Acyl-CoA:isopenicillin N N-acyltransferase | H2O + Phenylacetyl-CoA + Isopenicillin N <=> CoA + H+ + L-2-Aminoadipate + Penicillin G | EC 2.3.1.164; KEGG R04868; MetaCyc 2.3.1.164-RXN; Rhea 20720, 20721, 20722, 20723; also called acyl-coenzyme A:isopenicillin N acyltransferase; isopenicillin N:acyl-CoA: acyltransferase; isopenicillin-N N-acyltransferase
rxn07098 | Acyl-CoA:isopenicillin N N-acyltransferase | H2O + Isopenicillin N + Acyl-CoA <=> CoA + H+ + L-2-Aminoadipate + Penam | EC 2.3.1.164; KEGG R06361
rxn25166 | RXN-8809.c | H2O + Octanoyl-CoA + Isopenicillin N <=> CoA + H+ + L-2-Aminoadipate + Penicillin K | EC 2.3.1.164; dG'0 -6.7 +/- 1.5 kcal/mol (dGPredictor); MetaCyc RXN-8809
rxn05019 | acyl-CoA:malonyl-CoA C-acyltransferase (decarboxylating, | 4 CoA + 3 CO2 + 6-Methylsalicylate => NADPH + Acetyl-CoA + H+ + 3 Malonyl-CoA | EC 2.3.1.165; also called oxoacyl-reducing, thioester-hydrolysing and cyclizing); not balanced as written (MI:C:-21/H:-25/N:-7/O:-18/P:-3|CI:5)
rxn07218 | acyl-CoA:malonyl-CoA C-acyltransferase (decarboxylating, oxoacyl-reducing, thioester-hydrolysing and cyclizing) | NADPH + Acetyl-CoA + 3 H+ + 3 Malonyl-CoA => H2O + NADP + 4 CoA + 3 CO2 + 6-Methylsalicylate | EC 2.3.1.165; KEGG R07253; MetaCyc 2.3.1.165-RXN; Rhea 12240, 12241, 12242, 12243; also called 6-methylsalicylic acid synthase; 6-methylsalicylic-acid synthase; MSAS
rxn04183 | Benzoyl-CoA:taxan-2alpha-ol O-benzoyltransferase | Benzoyl-CoA + 10-Deacetyl-2-debenzoylbaccatin III <=> CoA + 10-Deacetylbaccatin III | EC 2.3.1.166; dG'0 0.2 +/- 0.6 kcal/mol (eQuilibrator); KEGG R06310; MetaCyc 2.3.1.166-RXN; Rhea 18741, 18742, 18743, 18744; also called 2alpha-hydroxytaxane 2-O-benzoyltransferase; benzoyl-CoA:taxane 2alpha-O-benzoyltransferase
rxn04184 | Acetyl-CoA:taxan-10beta-ol O-transferase | Acetyl-CoA + 10-Deacetylbaccatin III <=> CoA + Baccatin III | EC 2.3.1.167; dG'0 1.7 +/- 0.6 kcal/mol (eQuilibrator); KEGG R06311; MetaCyc 2.3.1.167-RXN; Rhea 20137, 20138, 20139, 20140; also called 10-deacetylbaccatin III 10-O-acetyltransferase; acetyl-CoA:taxan-10beta-ol O-acetyltransferase
rxn01925 | 2-methylpropanoyl-CoA:enzyme N6-(dihydrolipoyl)lysine S-(2-methylpropanoyl)transferase | Dihydrolipoamide + Isobutyryl-CoA <=> CoA + S-(2-Methylpropionyl)-dihydrolipoamide | EC 2.3.1.168; dG'0 1.4 +/- 0.4 kcal/mol (eQuilibrator); KEGG R02662; also called 2-methylpropanoyl-CoA:enzyme N6-(dihydrolipoyl)lysine; S-(2-methylpropanoyl)transferase; branched chain alpha-keto acid dehydrogenase E2 subunit (din3); dihydrolipoyllysine-residue (2-methylpropanoyl)transferase, Isobutyryl-CoA forming
rxn02271 | branched chain alpha-keto acid dehydrogenase E2 subunit (din3) | Dihydrolipoamide + 2-Methylbutyryl-CoA <=> CoA + S-(2-Methylbutanoyl)-dihydrolipoamide | EC 2.3.1.168; dG'0 1.4 +/- 0.4 kcal/mol (eQuilibrator); also called (S)-2-methylbutanoyl-CoA:enzyme N6-(dihydrolipoyl)lysine; S-(2-methylbutanoyl)transferase; dihydrolipoyllysine-residue (2-methylpropanoyl)transferase, 2-Methylbutanoyl-CoA forming
rxn02867 | branched chain alpha-keto acid dehydrogenase E2 subunit (din3) | Dihydrolipoamide + Isovaleryl-CoA <=> CoA + S-(3-Methylbutanoyl)-dihydrolipoamide | EC 2.3.1.168; dG'0 1.4 +/- 0.4 kcal/mol (eQuilibrator); also called 3-methylbutanoyl-CoA:enzyme N6-(dihydrolipoyl)lysine; S-(3-methylbutanoyl)transferase; dihydrolipoyllysine-residue (2-methylpropanoyl)transferase, Isovaleryl-CoA forming
rxn06335 | (S)-2-methylbutanoyl-CoA:enzyme N6-(dihydrolipoyl)lysine S-(2-methylbutanoyl)transferase | Dihydrolipoamide + 2-Methylbutyryl-CoA <=> CoA + H+ + S-(2-Methylbutanoyl)-dihydrolipoamide-E | EC 2.3.1.168; KEGG R03174; not balanced as written (MI:R:1|CI:1)
rxn06586 | 3-methylbutanoyl-CoA:enzyme N6-(dihydrolipoyl)lysine S-(3-methylbutanoyl)transferase | Dihydrolipoamide + Isovaleryl-CoA <=> CoA + H+ + S-(3-Methylbutanoyl)-dihydrolipoamide-E | EC 2.3.1.168; KEGG R04097; not balanced as written (MI:R:1|CI:1)
rxn17464 | dihydrolipoyl transacylase | CoA + BCAA-dehydrogenase-2MP-DH-lipoyl <=> Isobutyryl-CoA + BCAA-dehydrogenase-DH-lipoyl | EC 2.3.1.168; MetaCyc 2.3.1.168-RXN; also called 2-methylpropanoyl-CoA:enzyme-6-N-(dihydrolipoyl)lysine S-(2-methylpropanoyl)transferase; 2-methylpropanoyl-CoA:enzyme-N6-(dihydrolipoyl)lysine S-(2-methylpropanoyl)transferase; dihydrolipoyllysine-residue (2-methylpropanoyl)transferase; enzyme-dihydrolipoyllysine:2-methylpropanoyl-CoA S-(2-methylpropanoyl)transferase
rxn17465 | dihydrolipoyl transacylase | CoA + BCAA-dehydrogenase-2MP-DH-lipoyl <=> Isobutyryl-CoA + BCAA-dehydrogenase-DH-lipoyl | EC 2.3.1.168; MetaCyc 2.3.1.168-RXN; also called 2-methylpropanoyl-CoA:enzyme-6-N-(dihydrolipoyl)lysine S-(2-methylpropanoyl)transferase; 2-methylpropanoyl-CoA:enzyme-N6-(dihydrolipoyl)lysine S-(2-methylpropanoyl)transferase; dihydrolipoyllysine-residue (2-methylpropanoyl)transferase; enzyme-dihydrolipoyllysine:2-methylpropanoyl-CoA S-(2-methylpropanoyl)transferase; obsolete duplicate of rxn17464